Lipopolysaccharide biosynthesis in Francisella tularensis subsp. tularensis (strain SCHU S4 / Schu 4)

Class: Bacterial outer membrane biogenesis

Member: 3-deoxy-manno-octulosonate cytidylyltransferase, gene kdsB (FTT_1478c), UniProt Q5NEX8, EC 2.7.7.38
  3-deoxy-alpha-D-manno-oct-2-ulosonate + CTP = CMP-3-deoxy-beta-D-manno-octulosonate + diphosphate [RHEA:23448]
  Location: Cytoplasm
  Evidence for the pathway: by sequence model
Member: Arabinose 5-phosphate isomerase KdsD, gene kdsD (FTT_0788c), UniProt Q5NGP7, EC 5.3.1.13
  D-arabinose 5-phosphate = D-ribulose 5-phosphate [RHEA:23104] PMID:21236668
  Regulation: Inhibited by hydroxamates, mimicking the putative enediol reaction intermediate. Most potent inhibition, with an IC(50) of 0.7 uM, is obtained with the 4 carbon-based hydroxamate containing acetyl moieties.
